# purEK

Organism: Escherichia coli K-12 MG1655
Source: RegulonDB 14.5
Location: 551527-553100, reverse strand
Promoter sequences: the transcription start is the capital letter

Genes in order:
1. purE (b0523): N5-carboxyaminoimidazole ribonucleotide mutase
2. purK (b0522): 5-(carboxyamino)imidazole ribonucleotide synthase

Transcription units:
- purE, purK, from promoter purEp (sigma70), start -42 from purE, sequence gctgatttcacagccacgcaaccgttttccttgctctctttccgtgctattctctgtgccCtctaaagccgagagttgtgc; repressed by PurR-hypoxanthine. Unrated evidence, PMID 2404765, 2644189, 7000760.
